Reaction: H2O + 4-Methylumbelliferyl-beta-D-glucopyranoside 6-phosphate <-> D-Glucose 6-phosphate + 4-Methylumbelliferone (SABIO-RK)

Escherichia coli: 6-phospho-beta-glucosidase (EC 3.2.1.86), chbF (P17411). Source: Cellobiose-6-phosphate hydrolase (CelF) of Escherichia coli: characterization and assignment to the unusual family 4 of glycosylhydrolases (PMID 10572139).
  4-Methylumbelliferyl-beta-D-glucopyranoside 6-phosphate + H2O => 4-Methylumbelliferone + D-Glucose 6-phosphate; cofactor NAD+, Mn2+; rate law Michaelis-Menten; recombinant; pH 7.5, 37 °C; concentration(NAD+) 0.001 M, Km(4-Methylumbelliferyl-beta-D-glucopyranoside 6-phosphate) 0.0003 ± 2e-05 M, concentration(Mn2+) 0.001 M, concentration(unknown compound) 0.376 mg/ml, Vmax 5.583e-05 ± 1.333e-06 mol s^-1 g^-1, concentration(4-Methylumbelliferyl-beta-D-glucopyranoside 6-phosphate) 0.0005 to 0.004 M